Category: Collecting tubules of the kidney
Organism: Homo sapiens
Source: UniProt tissue, tissue

Members (2):
DEFA5, IL17RD